EC 1.13.12.2: lysine 2-monooxygenase (BRENDA) (part 2 of 2)
Reaction: L-lysine + O2 = 5-Aminopentanamide + CO2 + H2O

Protein in Pseudomonas sp.: laao (W6JQJ6) [Trisrivirat 2020]
Substrates and products in Pseudomonas sp.: L-lysine + O2 -> 5-aminopentanamide + CO2 + H2O (the mechanistic features are reported that are important for allowing the single active site of L-LOX/MOG to catalyze the two reactions of apparent monooxygenation and the oxidation of the flavoprotein oxidase) [Trisrivirat 2020]
Cofactors in Pseudomonas sp.: FAD (FAD-dependent oxidase) [Trisrivirat 2020]
Names used in Pseudomonas sp.: L-LOX/MOG [Trisrivirat 2020]; L-lysine oxidase/monooxygenase [Trisrivirat 2020]

Protein in Pseudomonas putida ATCC 12633: studied in [Shin 2016]
Natural substrates and products in Pseudomonas putida ATCC 12633: L-lysine + O2 -> 5-aminopentanamide + CO2 + H2O [Shin 2016]
Substrates and products in Pseudomonas putida ATCC 12633: L-lysine + O2 -> 5-aminovaleramide + CO2 + H2O [Park 2013]

References:
[Park 2013] Park, S.J.; Kim, E.Y.; Noh, W.; Park, H.M.; Oh, Y.H.; Lee, S.H.; Song, B.K.; Jegal, J.; Lee, S.Y. Metabolic engineering of Escherichia coli for the production of 5-aminovalerate and glutarate as C5 platform chemicals (2013), Metab. Eng., 16, 42-47.
[Shin 2016] Shin, J.H.; Park, S.H.; Oh, Y.H.; Choi, J.W.; Lee, M.H.; Cho, J.S.; Jeong, K.J.; Joo, J.C.; Yu, J.; Park, S.J.; Lee, S.Y. Metabolic engineering of Corynebacterium glutamicum for enhanced production of 5-aminovaleric acid (2016), Microb. Cell Fact., 15, 174 .
[Trisrivirat 2020] Trisrivirat, D.; Lawan, N.; Chenprakhon, P.; Matsui, D.; Asano, Y.; Chaiyen, P. Mechanistic insights into the dual activities of the single active site of L-lysine oxidase/monooxygenase from Pseudomonas sp. AIU 813 (2020), J. Biol. Chem., 295, 11246-11261 .